A KEGG ortholog group

## Functional classification
* KEGG Orthology (KO) > Not Included in Pathway or Brite > Unclassified: genetic information processing > Viral proteins

This ortholog is Marseillevirus putative glycosyltransferase.
KEGG ortholog K26708
